MNXR111875: R08324

Reaction: valproic acid = 2-n-Propyl-4-pentenoic acid
Not balanced or not checked.
Compounds:
- valproic acid (MNXM3115; chebi:39867), C8H16O2, charge 0, SMILES CCCC(CCC)C(=O)O
- 2-n-Propyl-4-pentenoic acid (MNXM6740; chebi:80634), C8H14O2, charge 0, SMILES C=CCC(CCC)C(=O)O
EC numbers: 1.14.14.-; 1.14.14.1 (unspecific monooxygenase)

The same reaction in each source database:
- KEGG R08324: Valproic acid <=> 2-n-Propyl-4-pentenoic acid
- ModelSEED rxn11851 (R08324): Valproic acid = 2 H+ + 4-Ene-VPA
